EC 2.7.7.44: glucuronate-1-phosphate uridylyltransferase (BRENDA)
Reaction: UTP + 1-phospho-alpha-D-glucuronate = diphosphate + UDP-glucuronate
Class: Transferases > Transferring phosphorus-containing groups > Nucleotidyltransferases
Synonyms: UDP-D-glucuronic acid pyrophosphorylase, UDP-Glc PPase, UDP-glucuronate pyrophosphorylase, UDP-glucuronic acid pyrophosphorylase, UDP-sugar pyrophosphorylase gene (USP1), uridine diphosphoglucuronic pyrophosphorylase, uridylyltransferase, glucuronate 1-phosphate
BRENDA pathways: degradation of hexoses; glycogen biosynthesis
KEGG pathways: Amino sugar and nucleotide sugar metabolism; Ascorbate and aldarate metabolism; Biosynthesis of secondary metabolites; Galactose metabolism; Glycerolipid metabolism; Pentose and glucuronate interconversions; Starch and sucrose metabolism
MetaCyc pathways: UDP-alpha-D-glucose biosynthesis; UDP-alpha-D-glucuronate biosynthesis (from myo-inositol); stachyose degradation; sucrose biosynthesis II; sucrose degradation II (sucrose synthase); type I lipoteichoic acid biosynthesis (S. aureus)

Protein in Glycine max: USP1 (Q09WE7) (Soybean (L.) Merrill) [Litterer 2006]
Substrates and products in Glycine max: UTP + 1-phospho-alpha-D-glucuronate -> diphosphate + UDP-alpha-D-glucuronate [Litterer 2006]; UTP + alpha-D-glucose 1-phosphate -> ? [Litterer 2006]
Metals and ions in Glycine max: Mg2+ [Litterer 2006]
KM in Glycine max: 0.14 mM for 1-phospho-alpha-D-glucuronate [Litterer 2006]; 0.23 mM for alpha-D-glucose 1-phosphate [Litterer 2006]
Specific activity in Glycine max: UDP-GlcA PPase activity increases 3.9fold during embryo development (25-45 daf), the activity increases in proportion to the increase in seed fresh weight during embryo development [Litterer 2006]; 0.0019 µmol/min/mg (substrate alpha-D-mannose 1-phosphate) [Litterer 2006]; 0.0022 µmol/min/mg (substrate D-glucose 6-phosphate) [Litterer 2006]; 0.0034 µmol/min/mg (substrate N-acetyl-alpha-D-glucosamine 1-phosphate) [Litterer 2006]; 0.097 µmol/min/mg (substrate alpha-D-glucoronic acid 1-phosphate) [Litterer 2006]; 0.11 µmol/min/mg (substrate alpha-D-glucose 1-phosphate) [Litterer 2006]; 0.112 µmol/min/mg (substrate alpha-D-galactose 1-phosphate) [Litterer 2006]
Molecular weight in Glycine max: 71000 Da (SDS-PAGE) [Litterer 2006]
pH optimum in Glycine max: 8 (assay at) [Litterer 2006]
pH range in Glycine max: 7.5-9 (broad pH optimum) [Litterer 2006]
Temperature optimum in Glycine max: 30 °C (assay at) [Litterer 2006]
Cloning in Glycine max: cloned in Escherichia coli [Litterer 2006]
Purification in Glycine max: His-Link affinity resin [Litterer 2006]
Names used in Glycine max: UDP-Glc PPase [Litterer 2006]; UDP-glucuronic acid pyrophosphorylase [Litterer 2006]; UDP-sugar pyrophosphorylase gene (USP1) [Litterer 2006]

Protein in Hordeum vulgare: var. Larker [Roberts 1971]
Natural substrates and products in Hordeum vulgare: UTP + D-glucuronic acid 1-phosphate -> ? (predominant route whereby UDPglucuronic acid is termed in young barley seedlings) [Roberts 1971]
Substrates and products in Hordeum vulgare: UTP + D-glucuronic acid 1-phosphate <=> diphosphate + UDP-D-glucuronic acid [Roberts 1971]; UTP + D-glucuronic acid 1-phosphate <=> diphosphate + UDP-D-glucuronic acid (at 16% of the activity observed with UTP) [Roberts 1971]
Metals and ions in Hordeum vulgare: Ca2+ (36% of the activation with Mg2+) [Roberts 1971]; Co2+ (40% of the activation with Mg2+) [Roberts 1971]; Mg2+ (best fulfills the requirement for a divalent cation, maximal activity of forward reaction at a Mg2+/UTP ratio of 2:1. In the reverse reaction below 5 mM diphosphate, a Mg2+:diphosphate ratio of approximately 1:1 gives optimal activity, excess of Mg2+ is inhibitory) [Roberts 1971]; Mn2+ (can substitute for Mg2+ in either the forward or the reverse direction, 53% of the activation with Mg2+, excess of Mn2+ inhibits the reaction in both directions) [Roberts 1971]; Zn2+ (37% of the activation with Mg2+) [Roberts 1971]
Inhibitors (-) in Hordeum vulgare: Mg2+ (best fulfills the requirement for a divalent cation, maximal activity of forward reaction at a Mg2+/UTP ratio of 2:1. In the reverse reaction below 5 mM diphosphate, a Mg2+:diphosphate ratio of approximately 1:1 gives optimal activity, excess of Mg2+ is inhibitory) [Roberts 1971]; Mn2+ (53% of the activation with Mg2+, excess of Mn2+ inhibits the reaction in both directions) [Roberts 1971]
KM in Hordeum vulgare: 0.33 mM for D-glucuronic acid 1-phosphate (pH 8.0, 30°C) [Roberts 1971]; 0.5 mM for UDP-D-glucuronic acid (pH 8.0, 30°C) [Roberts 1971]
Specific activity in Hordeum vulgare: 3.8 µmol/min/mg [Roberts 1971]
Source tissue in Hordeum vulgare: seedling [Roberts 1971]
pH optimum in Hordeum vulgare: 8-9 [Roberts 1971]
Storage in Hordeum vulgare: -20°C, if dialyzed and stored deep frozen the enzyme rapidly loses activity [Roberts 1971]
Purification in Hordeum vulgare: partial [Roberts 1971]

Protein in Arabidopsis thaliana: USP (Q9C5I1) [Zang 2019]
Natural substrates and products in Arabidopsis thaliana: UTP + 1-phospho-alpha-D-glucuronate -> diphosphate + UDP-alpha-D-glucuronate [Zang 2019]
Substrates and products in Arabidopsis thaliana: UTP + 1-phospho-alpha-D-glucuronate -> diphosphate + UDP-alpha-D-glucuronate (approximately 30% conversion) [Zang 2019]; UTP + alpha-D-glucose 1-phosphate -> diphosphate + UDP-alpha-D-glucose (nearly 50% conversion) [Zang 2019]
Metals and ions in Arabidopsis thaliana: Mg2+ (maximum activity in the presence of Mg2+. 20 mM used in assay conditions) [Zang 2019]
pH optimum in Arabidopsis thaliana: 7.5 [Zang 2019]
Temperature optimum in Arabidopsis thaliana: 37 °C [Zang 2019]
Cloning in Arabidopsis thaliana: expressed in Pichia pastoris strain SMD1168H [Zang 2019]
Names used in Arabidopsis thaliana: UDP-sugar pyrophosphorylase [Zang 2019]; USP [Zang 2019]

Protein in Typha latifolia: Linne [Toshinobu 1983]
Reaction and mechanism in Typha latifolia: UTP + 1-phospho-alpha-D-glucuronate = diphosphate + UDP-alpha-D-glucuronate (Theorell-Chance mechanism) [Toshinobu 1983]
Substrates and products in Typha latifolia: UTP + D-glucuronic acid 1-phosphate -> diphosphate + UDP-D-glucuronic acid [Toshinobu 1983]
Metals and ions in Typha latifolia: Mg2+ (required) [Toshinobu 1983]
Source tissue in Typha latifolia: pollen [Toshinobu 1983]

Protein in Catharanthus roseus: studied in [Amino 1985]
Substrates and products in Catharanthus roseus: UTP + D-glucuronic acid 1-phosphate -> diphosphate + UDP-D-glucuronic acid [Amino 1985]
Source tissue in Catharanthus roseus: cell culture (synchronous) [Amino 1985]

Protein in Typha latifolia Linne: Linne [Toshinobu 1983]
Substrates and products in Typha latifolia Linne: UTP + D-glucuronic acid 1-phosphate -> diphosphate + UDP-D-glucuronic acid [Toshinobu 1983]

References:
[Roberts 1971] Roberts, R.M. The formation of uridine diphosphate-glucuronic acid in plants. Uridine diphosphate-glucuronic acid pyrophosphorylase from barley seedlings (1971), J. Biol. Chem., 246, 4995-5002.
[Toshinobu 1983] Toshinobu, H.; Akira, H.; Tooru, F. Purification and properties of UDP-glucuronate pyrophosphorylase from pollen of Typha latifolia Linne (1983), Plant Cell Physiol., 24, 1535-1543.
[Amino 1985] Amino, S.; Takeuchi, Y.; Komamine, A. Changes in enzyme activities involved in formation and interconversion of UDP-sugars during the cell cycle in a synchronous culture of Catharanthus roseus (1985), Physiol. Plant., 64, 111-117.
[Litterer 2006] Litterer, L.A.; Plaisance, K.L.; Schnurr, J.A.; Storey, K.K.; Jung, H.J.G.; Gronwald, J.W.; Somers, D.A. Biosynthesis of UDP-glucuronic acid in developing soybean embryos: Possible role of UDP-sugar pyrophosphorylase (2006), Physiol. Plant., 128, 200-211.
[Zang 2019] Zang, L.; Du, R.; Zang, H.; Wang, F.; Sheng, J. Production of Arabidopsis thaliana UDP-sugar pyrophosphorylase by Pichia pastoris and its application in efficient UDP-Glucose and UDP-glucuronic acid synthesis (2019), Appl. Biochem. Microbiol., 55, 631-638 .